Ortholog: ornithine decarboxylase
KEGG ortholog K01581
Symbol: ODC1, speC, speF
EC: 4.1.1.17

## Reactions catalysed
L-Ornithine <=> Putrescine + CO2 (R00670)

## Pathways
Arginine and proline metabolism (map00330)
Glutathione metabolism (map00480)
Metabolic pathways (map01100)
Biosynthesis of secondary metabolites (map01110)
Efferocytosis (map04148)

## Modules
Polyamine biosynthesis, arginine => ornithine => putrescine (M00134)

## Diseases
Bachmann-Bupp syndrome (H02919)

## Functional classification
Enzymes > 4. Lyases > 4.1  Carbon-carbon lyases > 4.1.1  Carboxy-lyases > 4.1.1.17  ornithine decarboxylase

## Genes in model organisms
Homo sapiens (human): ODC1
Mus musculus (house mouse): Odc1, Ldc1
Drosophila melanogaster (fruit fly): Odc2, Odc1
Caenorhabditis elegans (nematode): azin-1, odc-1
Saccharomyces cerevisiae (budding yeast): SPE1
Escherichia coli K-12 MG1655: speF, speC
Rattus norvegicus (rat): Odc1, Ldc1
Danio rerio (zebrafish): odc1
Schizosaccharomyces pombe (fission yeast): spe1
Oryza sativa japonica (Japanese rice): 4335010, 4347746
Pseudomonas aeruginosa PAO1: speC

## Cross-references
COG: COG1982
GO: 0004586

## References
Kashiwagi K et al. Coexistence of the genes for putrescine transport protein and ornithine decarboxylase at 16 min on Escherichia coli chromosome. J Biol Chem 266:20922-7 (1991) PMID:1939141
